NAD+ + L-Glutamic acid + H2O = NADH + 2-Oxo-glutaric acid + NH3 ( Arginine and Proline metabolism )
Source: INOH, through Pathway Commons. Organism: Homo sapiens.
Genes (2): GLUD1, GLUD2
Small molecules (3): 2-Oxo-glutaric acid; L-glutamic acid; ammonia
Pathway Commons derived these pairs by rule from the database's reactions. Any PMIDs belong to those reactions, and may not test the pair. Where INOH names a whole class, such as kinases, every member is listed, tested or not.

Relations between its molecules:
Each of 2-Oxo-glutaric acid, L-glutamic acid, ammonia is consumed under control of GLUD1, GLUD2.
Each of 2-Oxo-glutaric acid, ammonia is used to produce L-glutamic acid.
L-glutamic acid is used to produce 2-Oxo-glutaric acid, ammonia.
Each of GLUD1, GLUD2 controls production of 2-Oxo-glutaric acid, L-glutamic acid, ammonia.
2-Oxo-glutaric acid reacts with ammonia.